glucosinolate biosynthesis from tetrahomomethionine

Organisms with evidence: Arabidopsis thaliana
Source: PlantCyc 17.0

Identifier: PWYQT-4473
Pathway class: Glucosinolate Biosynthesis
Linked pathways: 8-(methylsulfanyl)-2-oxooctanoate -> aliphatic glucosinolate biosynthesis, side chain elongation cycle
Expected taxonomic range: Brassicales
References: PMID 19483696, 20303821, 18799661

Summary:
Glucosinolates are nitrogen and sulfur containing secondary metabolites found mainly in the order Capparales, which includes crop plants such as oilseed rape, and the model plant Arabidopsis of the Brassicaceae family. Glucosinolates play an important role in plant defense. They also give the typical sharp taste and odor to many members of the Brassicaceae family such as mustard. Glucosinolates are derived from amino acids including methionine, phenylalanine and tyrosine, or tryptophan and are grouped into aliphatic, aromatic, and indolic glucosinolates, respectively. Most of our knowledge on glucosinolate metabolism came from studies in Arabidopsis. Arabidopsis accumulates over 30 different glucosinolates, of which the majority are aliphatic glucosinolates derived from chain elongated methionine (range from homomethionine to hexahomomethionine) (compare aliphatic glucosinolate biosynthesis, side chain elongation cycle). The profile of these glucosinolates varies a lot among Arabidopsis ecotypes, a result of allelic variation of the genes involved in glucosinolate biosynthesis. The conversion of aldoxime to thiohydroximate in glucosinolate biosynthesis involves the incorporation of reduced sulfur. Cysteine was previously suggested to be the sulfur-donor. Recent evidence indicates, however, glutathione is more likely to be the sulfur-donating molecule [PMID 19483696].

Reactions in order:
1. L-tetrahomomethionine + 2 dioxygen + 2 reduced [NADPH-hemoprotein reductase] => 3 H2O + CO2 + 2 oxidized [NADPH-hemoprotein reductase] + (E)-7-(methyltsulfanyl)heptanal oxime (EC 1.14.14.42; RXNQT-4311)
   enzyme: CYP79F1 tetrahomomethionine monooxygenase [Arabidopsis thaliana], gene not recorded (protein CYP79F1 monooxygenase); located in endoplasmic reticulum; evidence: PMID 12609033, 11133994. Note: Both CYP79F1 and CYP79F2 are involved in methionine-derived aliphatic glucosinolates biosynthesis. CYP79F1 can metabolize homo, di, tri, tetra, penta, and hexahomomethionine to their corresponding aldoximes, and has higher substrate specificity for di or trihomomethionine. CYP79F2, on the other hand, can only metabolize penta and hexahomomethionine. CYP79F1 knockout plants lack short-chain aliphatic glucosinolates, whereas, CYP79F2 knockouts have reduced level of long-chain aliphatic glucosinolates but unchanged level of short chain glucosinolates. CYP79F1 is highly expressed in rosette, stem and silique. CYP79F2 is highly expressed in root.
2. (E)-7-(methyltsulfanyl)heptanal oxime + dioxygen + a reduced [NADPH-hemoprotein reductase] => 1-(methylsulfanyl)-7-aci-nitroheptane + H2O + an oxidized [NADPH-hemoprotein reductase] (RXN-11417)
   enzyme: CYP83A1 7-methylthioheptanaldoxime monooxygenase [Arabidopsis thaliana], gene not recorded (protein CYP83A1 monooxygenase); evidence: PMID 11158532, 12970475, 11553739, 12049923. Note: CYP83A1 metabolizes aldoximes derived from chain-elongated methionine. The Km for these aliphatic aldoximes is in the range of 20 to 150 uM. Both CYP83A1 and CYP83B1 metabolize phenylacetaldoxime. However phenylacetaldoxime is a better substrate for CYP83B1. The Km of CYP83A1 for phenylacetaldoxime is 3-fold higher than that of CYP83B1. The catalytic efficiency (Kcat/Km) of CYP83B1 is 6 times higher than that of CYP83A1. The reaction is thought to involve a carbon-sulfur lyase to form the thiohydroximate from the intermediate alkylthiohydroximate.
3. 1-(methylsulfanyl)-7-aci-nitroheptane + glutathione => (Z)-1-(glutathion-S-yl)-N-hydroxy-ω-(methylsulfanyl)heptan-1-imine + H2O (RXN-11425; spontaneous)
4. (Z)-1-(glutathion-S-yl)-N-hydroxy-ω-(methylsulfanyl)heptan-1-imine + H2O => (Z)-1-(L-cysteinylglycin-S-yl)-N-hydroxy-ω-(methylsulfanyl)heptan-1-imine + L-glutamate (EC 3.4.19.16; RXN-11433)
   no enzyme is linked to this step in the database
5. (Z)-1-(L-cysteinylglycin-S-yl)-N-hydroxy-ω-(methylsulfanyl)heptan-1-imine + H2O => (Z)-1-(L-cystein-S-yl)-N-hydroxy-ω-(methylsulfanyl)heptan-1-imine + glycine (EC 3.4.13.23; RXN-19592)
   no enzyme is linked to this step in the database
6. (Z)-1-(L-cystein-S-yl)-N-hydroxy-ω-(methylsulfanyl)heptan-1-imine + H2O => (Z)-ω-(methylsulfanyl)heptyl-thiohydroximate + pyruvate + ammonium (EC 4.4.1.13; RXNQT-4321)
   enzyme: alkylthiohydroximate C-S lyase [Arabidopsis thaliana], encoded by AT2G20610; evidence: PMID 14871316. Note: Three lines of evidence were shown to indicate SUR1 is a C-S lyase in glucosinolate biosynthesis: 1) in vivo feeding experiment to the SUR1 mutant plant with p-hydroxyphenylacetaldoxime accumulated the expected C-S lyase substrate S-(p-hydroxyphenylacetohydroximoyl)-L-cysteine; 2) the SUR1 mutant accumulates much less of all glucosinolates measured, compared with the wild type plants, including methionine-, tryptophan- and phenylalanine-derived glucosinolates. It indicates that SUR1 is involved in the C-S lyase step for all glucosinolate biosynthesis; 3) the enzyme activity was further confirmed with the recombinant protein in E. coli, with a commonly used C-S lyase substrate djenkolic acid.
7. (Z)-1-(L-cysteinylglycin-S-yl)-N-hydroxy-ω-(methylsulfanyl)heptan-1-imine + H2O => (Z)-ω-(methylsulfanyl)heptyl-thiohydroximate + L-seryl-glycine (EC 4.4.1; RXN-11441)
   enzyme: alkylthiohydroximate C-S lyase [Arabidopsis thaliana], encoded by AT2G20610; evidence: PMID 14871316. Note: Three lines of evidence were shown to indicate SUR1 is a C-S lyase in glucosinolate biosynthesis: 1) in vivo feeding experiment to the SUR1 mutant plant with p-hydroxyphenylacetaldoxime accumulated the expected C-S lyase substrate S-(p-hydroxyphenylacetohydroximoyl)-L-cysteine; 2) the SUR1 mutant accumulates much less of all glucosinolates measured, compared with the wild type plants, including methionine-, tryptophan- and phenylalanine-derived glucosinolates. It indicates that SUR1 is involved in the C-S lyase step for all glucosinolate biosynthesis; 3) the enzyme activity was further confirmed with the recombinant protein in E. coli, with a commonly used C-S lyase substrate djenkolic acid.
   follows step 4
8. UDP-α-D-glucose + (Z)-ω-(methylsulfanyl)heptyl-thiohydroximate => H+ + 6-(methylsulfanyl)hexyl-desulfoglucosinolate + UDP (EC 2.4.1.195; RXNQT-4326)
   enzyme: UDP-glucose:thiohydroximate S-glucosyltransferase [Arabidopsis thaliana], encoded by AT1G24100; evidence: PMID 15584955. Note: The recombinant enzyme was in vitro assayed with the commercially available substrate phenylacetothiohydroximate. And the product was confirmed as the expected desulfobenzylglucosinolate. UGT74B1 does not act with IAA, or salicylic acid. The UGT74B1 mutant accumulates less than half of all glucosinolates measured, compared with the wild type plants, including methionine-, tryptophan- and phenylalanine-derived glucosinolates. It indicates that UGT74B1 is involved in the glucosylation step for all glucosinolate biosynthesis.
   follows step 6
9. 6-(methylsulfanyl)hexyl-desulfoglucosinolate + 3'-phosphoadenylyl-sulfate => adenosine 3',5'-bisphosphate + H+ + 6-(methylsulfanyl)hexyl-glucosinolate (EC 2.8.2.38; RXNQT-4331)
   enzyme: 6-methylthiohexyldesulfoglucosinolate sulfotransferase [Arabidopsis thaliana], encoded by AtSOT18 (AT1G74090); located in cytoplasm; evidence: PMID 15358770, 16367753, 19077143. Note: Three sulfotransferases have been identified to specifically catalyze the sulfo transferring reaction involved in glucosinolate biosynthesis. Substrate specificity varies among the three genes in the same ecotype (C24) and between ecotypes (C24 versus Col). AtSOT16 (C24) has broad substrate specificities. Tryptophan and phenylalanine-derived desulfoglucosinolates (desulfoGS) are the best substrates. Also accepts methionine-derived desulfoGS of chain length C3, C4, C5, C6, C7 and C8, although at much lower activities. AtSOT17 (C24) has narrow substrate specificities. Does not act upon tryptophan-derived desulfoGS. Phenylalanine-derived benzyldesulfoglucosinolate is the best substrate. Also accepts methionine derived desulfoGS but has a strong preference for longer side chains, C6, C7 and C8. AtSOT18 (C24) also has narrow substrate specificities. Does not act upon tryptophan-derived desulfoGS. Accepts phenylalanine-derived desulfoGS. Also accepts methionine derived desulfoGS but has a strong preference of longer side chains, C6, C7 and C8. AtSOT18 (Col) has broad substrate specificities with trytophan, phenylalanine and methionine-derived desulfoGS. Here the enzyme data of AtSOT18 came from the Col ecotype.
   enzyme: 6-methylthiohexyldesulfoglucosinolate sulfotransferase [Arabidopsis thaliana], encoded by AtSOT16 (AT1G74100); located in cytoplasm; evidence: PMID 15358770, 16367753, 19077143. Note: Three sulfotransferases have been identified to specifically catalyze the sulfo transferring reaction involved in glucosinolate biosynthesis. Substrate specificity varies among the three genes in the same ecotype (C24) and between ecotypes (C24 versus Col). AtSOT16 (C24) has broad substrate specificities. Tryptophan and phenylalanine-derived desulfoglucosinolates (desulfoGS) are the best substrates. Also accepts methionine-derived desulfoGS of chain length C3, C4, C5, C6, C7 and C8, although at much lower activities. AtSOT17 (C24) has narrow substrate specificities. Does not act upon tryptophan-derived desulfoGS. Phenylalanine-derived benzyldesulfoglucosinolate is the best substrate. Also accepts methionine derived desulfoGS but has a strong preference for longer side chains, C6, C7 and C8. AtSOT18 (C24) also has narrow substrate specificities. Does not act upon tryptophan-derived desulfoGS. Accepts phenylalanine-derived desulfoGS. Also accepts methionine derived desulfoGS but has a strong preference of longer side chains, C6, C7 and C8. AtSOT18 (Col) has broad substrate specificities with trytophan, phenylalanine and methionine-derived desulfoGS. Here, the enzyme data of AtSOT16 came from the C24 ecotype.
   enzyme: 6-methylthiohexyldesulfoglucosinolate sulfotransferase [Arabidopsis thaliana], encoded by AtSOT17 (AT1G18590); located in cytoplasm; evidence: PMID 15358770, 16367753, 19077143. Note: Three sulfotransferases have been identified to specifically catalyze the sulfo transferring reaction involved in glucosinolate biosynthesis. Substrate specificity varies among the three genes in the same ecotype (C24) and between ecotypes (C24 versus Col). AtSOT16 (C24) has broad substrate specificities. Tryptophan and phenylalanine-derived desulfoglucosinolates (desulfoGS) are the best substrates. Also accepts methionine-derived desulfoGS of chain length C3, C4, C5, C6, C7 and C8, although at much lower activities. AtSOT17 (C24) has narrow substrate specificities. Does not act upon tryptophan-derived desulfoGS. Phenylalanine-derived benzyldesulfoglucosinolate is the best substrate. Also accepts methionine derived desulfoGS but has a strong preference for longer side chains, C6, C7 and C8. AtSOT18 (C24) also has narrow substrate specificities. Does not act upon tryptophan-derived desulfoGS. Accepts phenylalanine-derived desulfoGS. Also accepts methionine derived desulfoGS but has a strong preference of longer side chains, C6, C7 and C8. AtSOT18 (Col) has broad substrate specificities with trytophan, phenylalanine and methionine-derived desulfoGS. Here the enzyme data of ATSOT17 came from the C24 ecotype.
10. 6-(methylsulfanyl)hexyl-glucosinolate + dioxygen + NADPH + H+ => 6-(methylsulfinyl)hexyl-glucosinolate + H2O + NADP+ (EC 1.14.13.237; RXNQT-4336)
   enzyme: 6-methylthiohexylglucosinolate S-oxygenase [Arabidopsis thaliana], encoded by GS-OX3 (AT1G62560), GS-OX1 (AT1G65860)

Genes (7): AT2G20610, AT1G24100, AtSOT18, AtSOT16, AtSOT17, GS-OX3, GS-OX1
